PRKACB
Type: protein
Organism: Homo sapiens
Identifier: P22694
Protein name: cAMP-dependent protein kinase catalytic subunit beta

Targets:
- PRKACB up-regulates the activity of GPKOW by phosphorylation at Thr316, Ser27. PMID 21880142
- PRKACB up-regulates MYBPC3 by phosphorylation at Ser311, Ser284, Ser304, Ser275. PMID 20151718
- PRKACB up-regulates NGFR by phosphorylation at Ser303. PMID 12682012
- PRKACB down-regulates BAD by phosphorylation at Ser118, Ser99, Ser75. PMID 10949026
- PRKACB down-regulates the activity of PHKA1 by phosphorylation. PMID 10487978
- PRKACB down-regulates the activity of PHKA2 by phosphorylation. PMID 10487978
- PRKACB down-regulates the activity of TENT2 by phosphorylation at Ser116. PMID 31057087